2-methoxy-6-undecyl-1,4-benzoquinone
Danio rerio, Comparative Toxicogenomics Database, MeSH C000594525

Effects on cell and tissue processes:
- 2-methoxy-6-undecyl-1,4-benzoquinone results in increased negative regulation of sprouting angiogenesis, in Embryo, Nonmammalian, Somites, Blood Vessels (PMID 38111673)
